Regulator: 7-(dipropylamino)-5,6,7,8-tetrahydronaphthalen-2-ol
Type: chemical
Organism: Homo sapiens
Identifier: CHEBI:111176

Targets:
- 7-(dipropylamino)-5,6,7,8-tetrahydronaphthalen-2-ol (chemical) up-regulates the activity of DRD2 by chemical activation. PMID 8301582
- 7-(dipropylamino)-5,6,7,8-tetrahydronaphthalen-2-ol (chemical) up-regulates the activity of DRD3 by chemical activation. PMID 8301582